SLTM: pathway-derived functional interactions
Reactome functional interaction network. Organism: Homo sapiens.

SLTM is acted on by [expression control] E2F1.